ID signaling pathway
Rattus norvegicus pathway, WikiPathways WP397
This pathway was inferred from Homo sapiens pathway WP53(r20789)] with a 84% conversion rate.
Classified as: Inhibitor of DNA binding signaling pathway

Inhibitor of DNA binding (ID) proteins are members of the helix-loop-helix (HLH) family of proteins which lack a DNA binding domain themselves but bind to other family members inhibiting their DNA binding capacity. This family of proteins is comprised of IDs 1, 2, 3 and 4. They can be stimulated by ligands such as the Vascular Endothelial Growth Factor (VEGF), TGF beta and the T cell receptor.

Source: NetPath http://www.netpath.org/pathways?path_id=NetPath_5

NetPath 5; cellmap:5 - Id Signaling Pathway
The Id Signaling Pathway was kindly reviewed by Jonathan Perk and other members of Robert Benezra’s lab. This cancer signaling pathway is available at Cancer Cell Map (http://cancer.cellmap.org) and NetPath (http://www.netpath.org) and is part of a collaborative project between the Computational Biology Center at Memorial Sloan-Kettering Cancer Center (http://cbio.mskcc.org), PandeyLab at Johns Hopkins University (http://pandeylab.igm.jhmi.edu) and Institute of Bioinformatics (http://www.ibioinformatics.org).  If you use this pathway, you must cite the Cancer Cell Map and NetPath websites until the pathway is published.

http://cancer.cellmap.org; http://www.netpath.org

Steps of the pathway (the order is not curated; it follows the arrows of the diagram):
1. D leads to Smad1
2. Smad5 leads to Smad5 (dashed line)
3. Smad4 leads to Smad4 (dashed line)
4. Smad1 leads to Smad1 (dashed line)
5. Id2 leads to Msc
6. Id2 leads to Elk1
7. Id2 leads to Id2
8. Id2 leads to Tcfe2a (Tcf3)
9. Id2 leads to Myog
10. Id2 leads to Cdk2
11. Id2 leads to Pax8
12. Id2 leads to Pax2
13. Cdk2 leads to Id2
14. Cdk2 leads to Id3
15. Cdk2 leads to Ccna2
16. Cdk2 leads to Ccne1
17. Id3 -- P
18. Id3 leads to Cdk2
19. D -- Igf1r
20. D leads to Irs1
21. Irs1 leads to PI3K
22. Bmpr2 -- D
23. Acvrl1 -- D
24. D -- TCR
25. D leads to LCK
26. LCK leads to RAS
27. RAS leads to MAPK
28. MAPK leads to ERK
29. Atf3 leads to Smad3
30. Ctnnb1 leads to Id1
31. Id1 leads to Psmd4
32. Id1 leads to Tert
33. Id1 leads to Nfkb1
34. Id1 leads to Rela
35. Id1 leads to Elk1
36. P -- Id2
37. P -- Rb1

Also drawn, without a connecting line: Atf3; Smad3

Gene products (51): Id1, Id2, Id3, Id4, Rb1, Rbl2, Rbl1, Tcf3, Myod1, Cdk2, Ccna2, Ccne1, Elk1, Elk4, Elk3, Psmd4, Hes1, Pax5, Pax2, Pax8, Myf5, Myf6, Myog, Tcf12, Srebf1, Msc, Bmp2, Bmpr2, Vegfa, Flt1, Kdr, Smad1, Smad4, Smad5, Atf3, Smad3, Tgif1, Acvrl1, Lck, Igf1r, Igf1, Irs1, Ctnnb1, Tert, Nfkb1, Rela, Bmp6, Cd40lg, Ngf, Egf, Tcf7l2

Diagram labels: CY -> NU; Accession Number: NetPath 5; cellmap:5; Receptor; Ligand; Molecule in the Pathway; Proteins in a complex interaction; Enzyme complex; (Protein-protein interaction); Reaction through unknown mechanisms/molecules; Autophosphorylation; Acetylation; Deacetylation; Glycosylation; Methylation; Demethylation; Palmitoylation; Phosphorylation; Dephosphorylation; Proteolytic cleavage; Sumoylation; Desumoylation; Ubiquitination; Deubiquitination; Activation; Inhibition; Recruitment; Control; Translocation; Cytoplasm; Extracellular; Endosome; Endoplasmic reticulum; Golgi apparatus; Mitochondria; Nucleus; Plasma membrane